(4S,8R)-2,20-dihydroxy-7,9,13-trioxapentacyclo[10.9.0.03,10.04,8.015,20]henicosa-1,3(10),5,11,15,17-hexaene-14,19,21-trione (cpd46968) in ModelSEED biochemistry

formula C18H10O8, charge 0, mass 354.272; SMILES O=C1Oc2cc3c(c(O)c2C(=O)C2(O)C(=O)C=CC=C12)[C@@H]1C=CO[C@@H]1O3; InChIKey NRALJFMGXRILBE-WCIFWMEBSA-N

MetaCyc CPD-23460

Formed in:
- NADPH + O2 + H+ + (4S,8R)-2,19-dihydroxy-7,9-dioxapentacyclo[10.8.0.03,10.04,8.04,19]icosa-1,3(10),5,11,14,16-hexaene-13,18,20-trione => H2O + NADP + (4S,8R)-2,20-dihydroxy-7,9,13-trioxapentacyclo[10.9.0.03,10.04,8.015,20]henicosa-1,3(10),5,11,15,17-hexaene-14,19,21-trione (rxn57063)
Consumed in:
- (4S,8R)-2,20-dihydroxy-7,9,13-trioxapentacyclo[10.9.0.03,10.04,8.015,20]henicosa-1,3(10),5,11,15,17-hexaene-14,19,21-trione => CO2 + 6-Demethylsterigmatocystin (rxn58820)